ZDB-PUB-190105-6 Taz (wwtr1) in formation of micropyle and fertilization
Organism: Danio rerio
Type: Gene Ontology causal activity model

Activities:
1. activity of wwtr1 [mutant phenotype: PMID 30608921]
   is causally upstream of or within chorion micropyle formation [mutant phenotype: PMID 30608921]

Gene products: wwtr1